Translocator Protein-Mediated Stabilization of Mitochondrial Architecture during Inflammation Stress in Colonic Cells
Translocator Protein-Mediated Stabilization of Mitochondrial Architecture during Inflammation Stress in Colonic Cells. Leeyah Issop, et al. PLoS One. 2016;11(4):e0152919. PMC4824355, F9

In the upper diagram, before 24 hours of treatment, TNF activates the production of IL-8 through NFκB signaling, as previously described []. Under this condition, ROS are produced and the antioxidant defenses (MnSOD) are activated simultaneously to TSPO transcription by the JNK pathway []. ROS induce the formation of TSPO polymers acting as ROS scavengers, and they induce an increase in TSPO turnover. This mechanism maintains the integrity of the mitochondria (inner ultrastructure membrane complexes) and favors regulation of the ROS production. In the lower diagram, after 24 hours, treatment with TNF causes an overflow of antioxidant defenses together with sustained TSPO turnover, leading to the dysfunction of mitochondrial membrane complexes responsible of the disruption of inner mitochondrial integrity; the apoptotic cascade is then activated, leading to cell death.

Automatic matches of the figure's words to Mus musculus gene names (unchecked): mn, Tspo, Mfn1
